OXER1: pathway-derived functional interactions
Reactome functional interaction network. Organism: Homo sapiens.

- OXER1 is functionally linked, without direction, to [same complex, shared input] GNAI1, GNAI2, GNAI3, GNAT3, GNB1, GNG2.
- OXER1 is inhibited by (-) [inhibition] GPSM1, GPSM3.